perfluorohexanesulfonic acid (part 2 of 2)
Homo sapiens, Comparative Toxicogenomics Database, MeSH C471071

- SLC22A8 protein results in increased uptake of perfluorohexanesulfonic acid (PMID 39343156)
- [SLC51A protein binds to SLC51B protein] which results in increased transport of perfluorohexanesulfonic acid (PMID 26001962)
- [perfluorooctanoic acid co-treated with perfluorooctane sulfonic acid co-treated with perfluorohexanesulfonic acid] results in increased expression of SLC5A1 mRNA (PMID 38603627)
- SLCO1B1 protein results in increased transport of perfluorohexanesulfonic acid (PMID 28013215)
- SLCO1B3 protein results in increased transport of perfluorohexanesulfonic acid (PMID 28013215)
- SLCO2B1 protein results in increased transport of perfluorohexanesulfonic acid (PMID 28013215)
- [perfluorooctanoic acid co-treated with perfluorooctane sulfonic acid co-treated with perfluorohexanesulfonic acid] results in decreased expression of SMCR2 mRNA (PMID 38603627)
- [perfluorooctanoic acid co-treated with perfluorooctane sulfonic acid co-treated with perfluorohexanesulfonic acid] results in increased expression of SNORD3A mRNA (PMID 38603627)
- [perfluorooctanoic acid co-treated with perfluorooctane sulfonic acid co-treated with perfluorohexanesulfonic acid] results in increased expression of STAR protein (PMID 38603627)
- [perfluorooctanoic acid co-treated with perfluorooctane sulfonic acid co-treated with perfluorohexanesulfonic acid] results in decreased expression of TAS1R1 mRNA (PMID 38603627)
- perfluorohexanesulfonic acid inhibits the reaction [Estradiol results in increased expression of TFF1 mRNA] (PMID 33111528)
- [perfluorooctanoic acid co-treated with perfluorooctane sulfonic acid co-treated with perfluorohexanesulfonic acid] results in decreased expression of TIGIT mRNA (PMID 38603627)
- [perfluorooctanoic acid co-treated with perfluorooctane sulfonic acid co-treated with perfluorohexanesulfonic acid] results in decreased expression of TPH2 mRNA (PMID 38603627)
- [perfluorooctanoic acid co-treated with perfluorooctane sulfonic acid co-treated with perfluorohexanesulfonic acid] results in decreased expression of TREM1 mRNA (PMID 38603627)
- [perfluorooctanoic acid co-treated with perfluorooctane sulfonic acid co-treated with perfluorohexanesulfonic acid] results in decreased expression of TSPO2 mRNA (PMID 38603627)
- perfluorohexanesulfonic acid inhibits the reaction [Thyroxine binds to TTR protein] (PMID 39365753)
- [perfluorooctane sulfonic acid co-treated with perfluorooctanoic acid co-treated with perfluorohexanesulfonic acid] results in increased expression of UGT1A1 mRNA (PMID 38117326)
- [perfluorooctane sulfonic acid co-treated with perfluorooctanoic acid co-treated with perfluoro-n-nonanoic acid co-treated with perfluorohexanesulfonic acid] results in decreased expression of UGT1A1 mRNA (PMID 38117326)
- [perfluorooctanoic acid co-treated with perfluorooctane sulfonic acid co-treated with perfluorohexanesulfonic acid] results in increased expression of UNC13C mRNA (PMID 38603627)
- [perfluorooctanoic acid co-treated with perfluorooctane sulfonic acid co-treated with perfluorohexanesulfonic acid] results in decreased expression of XKR5 mRNA (PMID 38603627)

Effects on cell and tissue processes:
- [perfluorohexanesulfonic acid results in decreased adiponectin secretion] which results in decreased secretion of ADIPOQ protein, in Serum (PMID 31216000)
- perfluorohexanesulfonic acid results in increased adipose tissue development, in Body Regions (PMID 27352404)
- perfluorohexanesulfonic acid affects alpha-linolenic acid metabolic process, in Serum (PMID 33991873)
- perfluorohexanesulfonic acid affects alpha-linolenic acid metabolic process, in Fetal Blood (PMID 33991873)
- perfluorohexanesulfonic acid affects arachidonic acid metabolic process, in Serum (PMID 33991873)
- perfluorohexanesulfonic acid affects arachidonic acid metabolic process, in Fetal Blood (PMID 33991873)
- perfluorohexanesulfonic acid affects bile acid biosynthetic process, in Serum (PMID 33991873)
- perfluorohexanesulfonic acid affects bile acid biosynthetic process, in Fetal Blood (PMID 33991873)
- [Fluorocarbons results in increased abundance of perfluorohexanesulfonic acid] which results in decreased bone mineralization, in Femur (PMID 35750749)
- [Fluorocarbons results in increased abundance of perfluorohexanesulfonic acid] which results in increased bone mineralization, in Femur (PMID 35750749)
- [perfluorooctanoic acid co-treated with perfluorooctane sulfonic acid co-treated with perfluorodecanoic acid co-treated with perfluoro-n-nonanoic acid co-treated with perfluorohexanesulfonic acid co-treated with perfluoroundecanoic acid] results in decreased cell death, in Bone and Bones, Cell Line, Tumor (PMID 26599974)
- perfluorohexanesulfonic acid results in decreased cellular metabolic process, in Lymphoid Tissue, Cell Line, Tumor (PMID 36326898)
- perfluorohexanesulfonic acid results in decreased cellular metabolic process, in Jurkat Cells (PMID 38549690)
- perfluorohexanesulfonic acid results in increased cellular metabolic process, in Liver, Cell Line, Tumor (PMID 38117326)
- [perfluorooctane sulfonic acid co-treated with perfluorooctanoic acid co-treated with perfluorohexanesulfonic acid] results in increased cellular metabolic process, in Liver, Cell Line, Tumor (PMID 38117326)
- [perfluorooctane sulfonic acid co-treated with perfluorooctanoic acid co-treated with perfluoro-n-nonanoic acid co-treated with perfluorohexanesulfonic acid] results in increased cellular metabolic process, in Liver, Cell Line, Tumor (PMID 38117326)
- perfluorohexanesulfonic acid results in decreased cholesterol biosynthetic process, in Plasma (PMID 20123614)
- perfluorohexanesulfonic acid affects cholesterol homeostasis, in Plasma (PMID 23266098)
- [perfluorohexanesulfonic acid affects cholesterol homeostasis] which results in increased abundance of Cholesterol, in Serum (PMID 36174755)
- [perfluorohexanesulfonic acid affects cholesterol homeostasis] which results in increased abundance of Cholesterol, LDL, in Serum (PMID 36174755)
- [[perfluorohexanesulfonic acid affects regulation of cholesterol biosynthetic process] which affects cholesterol homeostasis] which results in increased abundance of Cholesterol, LDL, in Serum (PMID 32169067)
- perfluorohexanesulfonic acid affects cholesterol metabolic process, in Serum (PMID 32971418)
- [perfluorohexanesulfonic acid affects cholesterol metabolic process] which results in decreased abundance of Cholesterol, HDL, in Serum (PMID 34500361)
- perfluorohexanesulfonic acid affects cognition, in Brain (PMID 32272335)
- [[Fluorocarbons results in increased abundance of perfluorohexanesulfonic acid] which affects epigenetic regulation of gene expression] which affects DNA methylation on cytosine within a CG sequence, in Placenta (PMID 39862910)
- perfluorohexanesulfonic acid affects DNA methylation on cytosine within a CG sequence, in Fetal Blood (PMID 33356526)
- perfluorohexanesulfonic acid affects DNA methylation on cytosine within a CG sequence, in Fetal Blood, Blood Cells (PMID 35266797)
- perfluorohexanesulfonic acid affects DNA methylation on cytosine within a CG sequence, in Serum, Leukocytes (PMID 35266797)
- perfluorohexanesulfonic acid affects embryonic placenta morphogenesis, in Placenta, Blood Vessels, Trophoblasts (PMID 33677611)
- perfluorohexanesulfonic acid results in decreased glomerular filtration, in Kidney (PMID 23482063)
- [perfluorohexanesulfonic acid affects glucose homeostasis] which affects the abundance of Blood Glucose, in Plasma (PMID 33984575)
- perfluorohexanesulfonic acid results in decreased humoral immune response mediated by circulating immunoglobulin, in Serum (PMID 26041029)
- perfluorohexanesulfonic acid results in decreased IgG immunoglobulin complex, circulating, in Serum (PMID 27501995)
- perfluorohexanesulfonic acid results in decreased inflammatory response, in Plasma (PMID 32916415)
- perfluorohexanesulfonic acid inhibits the reaction [Estradiol results in increased intracellular estrogen receptor signaling pathway], in MCF-7 Cells (PMID 33111528)
- perfluorohexanesulfonic acid results in increased intracellular estrogen receptor signaling pathway, in MCF-7 Cells (PMID 33111528)
- perfluorohexanesulfonic acid affects linoleic acid metabolic process, in Serum (PMID 33991873)
- perfluorohexanesulfonic acid affects linoleic acid metabolic process, in Fetal Blood (PMID 33991873)
- perfluorohexanesulfonic acid affects lipid metabolic process, in Plasma (PMID 33113464)
- perfluorohexanesulfonic acid results in increased menopause, in Genitalia, Female (PMID 39510233)
- perfluorohexanesulfonic acid results in increased negative regulation of cell growth, in Hep G2 Cells (PMID 36341878)
- [[perfluorooctanoic acid co-treated with perfluorooctane sulfonic acid co-treated with perfluorohexanesulfonic acid] results in increased negative regulation of estradiol secretion] which results in decreased secretion of Estradiol, in Granulosa Cells, Cells, Cultured (PMID 38603627)
- perfluorohexanesulfonic acid results in increased negative regulation of histone H3-K4 methylation, in Cell Line (PMID 34843762)
- perfluorohexanesulfonic acid results in increased negative regulation of histone H3-K9 acetylation, in Cell Line (PMID 34843762)
- perfluorohexanesulfonic acid results in increased negative regulation of mitochondrial membrane potential, in Cell Line (PMID 34843762)
- [Fluorocarbons results in increased abundance of perfluorohexanesulfonic acid] which results in decreased oocyte maturation, in Ovary, Oocytes (PMID 36723383)
- [perfluorohexanesulfonic acid results in decreased peptide hormone secretion] which results in decreased secretion of LEP protein, in Serum (PMID 31216000)
- perfluorohexanesulfonic acid results in increased positive regulation of cell growth, in Cell Line (PMID 34843762)
- perfluorohexanesulfonic acid results in increased positive regulation of cell population proliferation, in Liver, Hepatocytes (PMID 35337807)
- [perfluorooctanoic acid co-treated with perfluorooctane sulfonic acid co-treated with perfluorohexanesulfonic acid] results in increased positive regulation of granulosa cell proliferation, in Granulosa Cells, Cells, Cultured (PMID 38603627)
- perfluorohexanesulfonic acid results in increased positive regulation of histone H3-K27 acetylation, in Cell Line (PMID 34843762)
- [perfluorooctanoic acid co-treated with perfluorooctane sulfonic acid co-treated with perfluorohexanesulfonic acid] promotes the reaction [[FSHB protein results in increased positive regulation of progesterone secretion] which results in increased secretion of Progesterone], in Granulosa Cells, Cells, Cultured (PMID 38603627)
- [[perfluorooctanoic acid co-treated with perfluorooctane sulfonic acid co-treated with perfluorohexanesulfonic acid] results in increased positive regulation of progesterone secretion] which results in increased secretion of Progesterone, in Granulosa Cells, Cells, Cultured (PMID 38603627)
- perfluorohexanesulfonic acid results in increased positive regulation of reactive oxygen species biosynthetic process, in Hep G2 Cells (PMID 36075290)
- perfluorohexanesulfonic acid results in increased positive regulation of telomere maintenance via telomere lengthening, in Fetal Blood, Telomere (PMID 34193151)
- [perfluorohexanesulfonic acid results in increased positive regulation of thyroid hormone generation] which results in increased secretion of and results in increased abundance of Triiodothyronine, in Blood (PMID 31518930)
- Iodine deficiency affects the reaction [[perfluorohexanesulfonic acid results in increased positive regulation of thyroid-stimulating hormone secretion] which results in increased secretion of TSHB protein], in Serum (PMID 26517287)
- perfluorohexanesulfonic acid results in increased positive regulation of wound healing, spreading of epidermal cells, in Cell Line (PMID 34843762)
- perfluorohexanesulfonic acid affects psychomotor behavior, in Brain (PMID 32272335)
- [perfluorooctanoic acid co-treated with perfluorooctane sulfonic acid co-treated with perfluorohexanesulfonic acid] affects regulation of G0 to G1 transition, in Granulosa Cells, Cells, Cultured (PMID 38603627)
- [perfluorohexanesulfonic acid affects regulation of lipid biosynthetic process] which affects the abundance of Fatty Acids, Unsaturated, in Milk, Human (PMID 34500360)
- [perfluorohexanesulfonic acid affects regulation of lipid biosynthetic process] which affects the abundance of milk fat globule, in Milk, Human (PMID 34500360)
- [perfluorohexanesulfonic acid affects regulation of lipid biosynthetic process] which affects the abundance of Phospholipids, in Milk, Human (PMID 34500360)
- [perfluorohexanesulfonic acid affects regulation of lipid biosynthetic process] which affects the abundance of Triglycerides, in Milk, Human (PMID 34500360)
- perfluorohexanesulfonic acid affects regulation of mitochondrial membrane potential, in Trophoblasts (PMID 35548680)
- [perfluorooctanoic acid co-treated with perfluorooctane sulfonic acid co-treated with perfluorohexanesulfonic acid] affects regulation of mitotic cell cycle, in Granulosa Cells, Cells, Cultured (PMID 38603627)
- [perfluorohexanesulfonic acid affects regulation of thyroid hormone generation] which affects the abundance of Thyroxine, in Plasma (PMID 32311629)
- [perfluorohexanesulfonic acid affects regulation of thyroid hormone generation] which results in decreased secretion of Thyroxine, in Plasma (PMID 29488882)
- perfluorohexanesulfonic acid affects retinol metabolic process, in Serum (PMID 33991873)
- perfluorohexanesulfonic acid results in decreased sleep (PMID 39512894)
- perfluorohexanesulfonic acid affects steroid biosynthetic process, in Serum (PMID 33991873)
- perfluorohexanesulfonic acid affects steroid biosynthetic process, in Fetal Blood (PMID 33991873)
- Iodine deficiency affects the reaction [[perfluorohexanesulfonic acid results in decreased thyroid hormone metabolic process] which results in decreased secretion of Thyroxine], in Serum (PMID 26517287)
- Iodine deficiency affects the reaction [[perfluorohexanesulfonic acid results in increased thyroid hormone metabolic process] which results in increased secretion of Triiodothyronine], in Serum (PMID 26517287)
- perfluorohexanesulfonic acid affects thyroid-stimulating hormone secretion, in Serum (PMID 24577800)
- perfluorohexanesulfonic acid affects triglyceride metabolic process, in Blood (PMID 31931806)
- [perfluorooctane sulfonic acid co-treated with perfluorooctanoic acid co-treated with perfluorohexanesulfonic acid] affects triglyceride metabolic process, in Liver, Cell Line, Tumor (PMID 38117326)
- [[perfluorooctane sulfonic acid co-treated with perfluorooctanoic acid co-treated with perfluorohexanesulfonic acid] affects triglyceride metabolic process] which results in increased abundance of Triglycerides, in Liver, Cell Line, Tumor (PMID 38117326)
- [perfluorooctane sulfonic acid co-treated with perfluorooctanoic acid co-treated with perfluoro-n-nonanoic acid co-treated with perfluorohexanesulfonic acid] affects triglyceride metabolic process, in Liver, Cell Line, Tumor (PMID 38117326)
- [[perfluorooctane sulfonic acid co-treated with perfluorooctanoic acid co-treated with perfluoro-n-nonanoic acid co-treated with perfluorohexanesulfonic acid] affects triglyceride metabolic process] which results in increased abundance of Triglycerides, in Liver, Cell Line, Tumor (PMID 38117326)
